MNXR171152: reaction in the MetaNetX namespace

Reaction: 2 monodehydro-L-ascorbate radical + N-octanoyl-(2S)-hydroxyglycine + H2O = N-octanoylglycine + 2 L-ascorbate + O2
Mass and charge balanced.
Compounds:
- monodehydro-L-ascorbate radical (MNXM1106976; chebi:59513), C6H6O6, charge -1, SMILES [O]C1=C([O-])C(=O)O[C@@H]1[C@@H](O)CO
- N-octanoyl-(2S)-hydroxyglycine (MNXM746798; chebi:142691), C10H18NO4, charge -1, SMILES CCCCCCCC(=O)N[C@@H](O)C(=O)[O-]
- H2O (WATER; mnx:WATER), H2O, charge 0, SMILES [H]O[H]
- N-octanoylglycine (MNXM45450; chebi:142681), C10H18NO3, charge -1, SMILES CCCCCCCC(=O)NCC(=O)[O-]
- L-ascorbate (MNXM727871; chebi:38290), C6H7O6, charge -1, SMILES O=C1O[C@H]([C@@H](O)CO)C([O-])=C1O
- O2 (MNXM735438; chebi:15379), O2, charge 0, SMILES O=O

The same reaction in each source database:
- Rhea 58612: N-octanoylglycine + 2 L-ascorbate + O2 = N-octanoyl-(2S)-hydroxyglycine + 2 monodehydro-L-ascorbate radical + H2O
